Relations of Saccharomyces cerevisiae uroporphyrinogen I in KEGG, through Pathway Commons
The pairs below are inferred automatically from reactions and complexes. Any citations are for those, not for the pair itself.

uroporphyrinogen I is used to produce coproporphyrinogen I [PMID 6822570, 8644733, 9564029].